superpathway of penicillin, cephalosporin and cephamycin biosynthesis

Source: MetaCyc pathway diagram

Processes:
1. H2O + isopenicillin N + octanoyl-CoA => L-2-aminoadipate + coenzyme A + penicillin K + H+
   catalysed by: acyl coenzyme A: isopenicillin N acyltransferase (acyl coenzyme A: isopenicillin N acyltransferase β subunit, acyl coenzyme A: isopenicillin N acyltransferase α subunit)
2. L-2-aminoadipate + H2O + cys + 3 ATP + val => 3 diphosphate + 3 AMP + N-[(5S)-5-amino-5-carboxypentanoyl]-L-cysteinyl-D-valine + 3 H+
   catalysed by: δ-(L-α-aminoadipyl)-L-cysteinyl-D-valine synthetase [vacuolar membrane] (needs or is activated by Mg2+ [vacuolar membrane], 4'-phosphopantetheine [vacuolar membrane]) (inhibited by L-dithiothreitol [vacuolar membrane])
3. N-[(5S)-5-amino-5-carboxypentanoyl]-L-cysteinyl-D-valine + O2 => isopenicillin N + 2 H2O
   catalysed by: isopenicillin N synthase (needs or is activated by L-dithiothreitol, glutathione) (inhibited by N-ethylmaleimide, 4,4'-dithiodipyridine); PcbC (needs or is activated by L-ascorbate) (inhibited by β-D-glucose 6-phosphate, Co2+, Mn2+, Zn2+, pyruvate)
4. isopenicillin N <=> penicillin N
   catalysed by: CefD (needs or is activated by PLP) (inhibited by p-chloromercuribenzoate, iodoacetamide, bromide, Hg2+, Cu2+, N-ethylmaleimide, Fe2+, Zn2+, ammonium sulfate, iodide); CefD (needs or is activated by 2-mercaptoethanol, N-acetyl-L-cysteine, L-dithiothreitol) (inhibited by p-chloromercuribenzoate, FAD, isoniazid, iproniazid, phenylglyoxal, iodoacetamide, hydroxylamine, D-cycloserine, N-ethylmaleimide)
5. 2-oxoglutarate + O2 + penicillin N => deacetoxycephalosporin C + H2O + succinate + CO2
   catalysed by: CefE (needs or is activated by 2-oxoglutarate, Fe2+, O2, L-dithiothreitol, L-ascorbate) (inhibited by penicillin V, penicillin G, 3-exomethylenecephalosporin-C, 5,5'-dithio-bis-2-nitrobenzoate, EDTA, p-hydroxymercuribenzoate, N-ethylmaleimide, o-phenanthroline); deacetoxycephalosporin C synthase / deacetoxycephalosporin C hydroxylase (needs or is activated by L-ascorbate, L-dithiothreitol, 2-oxoglutarate, Fe2+, O2, ATP) (inhibited by EDTA, Zn2+, Mn2+, N-ethylmaleimide, 5,5'-dithio-bis-2-nitrobenzoate, p-hydroxymercuribenzoate, Co2+, 4,7-diphenyl-1,10-phenanthroline, o-phenanthroline)
6. O2 + deacetoxycephalosporin C + 2-oxoglutarate => deacetylcephalosporin-C + CO2 + succinate
   catalysed by: deacetoxycephalosporin C synthase / deacetoxycephalosporin C hydroxylase (needs or is activated by L-dithiothreitol, 2-oxoglutarate, Fe2+, O2, ATP, L-ascorbate) (inhibited by EDTA, o-phenanthroline, Mn2+, 5,5'-dithio-bis-2-nitrobenzoate, Co2+, Cu2+, p-hydroxymercuribenzoate, Zn2+); CefF (needs or is activated by glutathione, L-dithiothreitol, ATP, 2-oxoglutarate, Fe2+, O2) (inhibited by penicillin N, 5,5'-dithio-bis-2-nitrobenzoate, Co2+, EDTA, Mn2+, o-phenanthroline, Ni2+, iodoacetate, Zn2+, p-hydroxymercuribenzoate, N-ethylmaleimide)
7. carbamoyl phosphate + deacetylcephalosporin-C => phosphate + O-carbamoyl-deacetylcephalosporin C
   catalysed by: CmcH (needs or is activated by ATP, Mn2+, Mg2+) (inhibited by diphosphate, ammonium sulfate, sodium chloride)
8. H2O + O-carbamoyl-deacetylcephalosporin C + A => 7-α-hydroxy-O-carbamoyl-deacetylcephalosporin C + A(H2)
   catalysed by: CmcI
9. 7-α-hydroxy-O-carbamoyl-deacetylcephalosporin C + SAM => H+ + SAH + cephamycin C
   catalysed by: 7-α-hydroxy-O-carbamoyl-deacetylcephalosporin C methyl transferase
10. acetyl-CoA + deacetylcephalosporin-C => coenzyme A + cephalosporin-C
   catalysed by: deacetylcephalosporin C acetyltransferase

Identifier: PWY-5634
